Pathway figure: Proposed model of IGF2BP3 joined in autophagy mediated TNBC metastasis with m6A-dependent molecular mechanisms
Paper: IGF2BP3 promotes autophagy-mediated TNBC metastasis via m6A-dependent, cap-independent c-Met translation. Zi-Wen Wang, et al. Cell Commun Signal. 2025;23(NA). PMC12211798, F7
Candidate Homo sapiens genes, from OCR of the figure and alias matching: EIF4G2, IGFBP3, MTOR

Caption: A proposed model of IGF2BP3 joined in autophagy mediated TNBC metastasis with m6A-dependent molecular mechanisms. IGF2BP3 interacts with eIF4G2 to enhance c-Met translation in an m6A-dependent manner. c-Met promoted autophagy-mediated metastasis of TNBC via phosphorylating PI3K-AKT-mTOR pathway
